Calcium signaling pathway
KEGG reference pathway map04020
Class: Environmental Information Processing > Signal transduction

Ca2+ that enters the cell from the outside is a principal source of signal Ca2+. Entry of Ca2+ is driven by the presence of a large electrochemical gradient across the plasma membrane. Cells use this external source of signal Ca2+ by activating various entry channels with widely different properties. The voltage-operated channels (VOCs) are found in excitable cells and generate the rapid Ca2+ fluxes that control fast cellular processes. There are many other Ca2+-entry channels, such as the receptor-operated channels (ROCs), for example the NMDA (N-methyl-D-aspartate) receptors (NMDARs) that respond to glutamate. There also are second-messenger-operated channels (SMOCs) and store-operated channels (SOCs). The other principal source of Ca2+ for signalling is the internal stores that are located primarily in the endoplasmic/sarcoplasmic reticulum (ER/SR), in which inositol-1,4,5-trisphosphate receptors (IP3Rs) or ryanodine receptors (RYRs) regulate the release of Ca2+. The principal activator of these channels is Ca2+ itself and this process of Ca2+-induced Ca2+ release is central to the mechanism of Ca2+ signalling. Various second messengers or modulators also control the release of Ca2+. IP3, which is generated by pathways using different isoforms of phospholipase C (PLCbeta, delta, epsilon, gamma and zeta), regulates the IP3Rs. Cyclic ADP-ribose (cADPR) releases Ca2+ via RYRs. Nicotinic acid adenine dinucleotide phosphate (NAADP) may activate a distinct Ca2+ release mechanism on separate acidic Ca2+ stores. Ca2+ release via the NAADP-sensitive mechanism may also feedback onto either RYRs or IP3Rs. cADPR and NAADP are generated by CD38. This enzyme might be sensitive to the cellular metabolism, as ATP and NADH inhibit it. The influx of Ca2+ from the environment or release from internal stores causes a very rapid and dramatic increase in cytoplasmic calcium concentration, which has been widely exploited for signal transduction. Some proteins, such as troponin C (TnC) involved in muscle contraction, directly bind to and sense Ca2+. However, in other cases Ca2+ is sensed through intermediate calcium sensors such as calmodulin (CALM).

Interactions and regulation:
Key: -> activation, -| inhibition, => induced expression, =| repressed expression, --- binding, -+- dissociation, ..> indirect effect, -/- lost interaction, ... state change.
SLC8A is linked to Sodium cation and Calcium cation (relation type not given)
Calcium cation is linked to PLCD and MCU (relation type not given)
PLCD is linked to ITPR1/ITPR2/ITPR3 via D-myo-Inositol 1,4,5-trisphosphate
PLCD is linked to PRKCA/PRKCB/PRKCG via Diacylglycerol
ITPR1/ITPR2/ITPR3 is linked to Calcium cation (relation type not given)
PRKCA/PRKCB/PRKCG is linked to Calcium cation (relation type not given)
CHRM1 group (CHRM1, CHRM3, CHRM5, ADRB1, ADRB2, ADRB3, DRD1, HRH2, HTR4, HTR5, HTR6, HTR7, ADORA2A, ADORA2B, DRD5) -> GNAS/GNAL
GNAS/GNAL -> ADCY1 group (ADCY1, ADCY2, ADCY3, ADCY4, ADCY7, ADCY8, ADCY9)
ADCY1 group is linked to PKA via 3',5'-Cyclic AMP
PKA -| PLN (phosphorylation)
PLN -| ATP2A
ATP2A is linked to Calcium cation (relation type not given)
ATP2B is linked to Calcium cation (relation type not given)
STIM1/STIM2 -> ORAI1/ORAI2/ORAI3
ORAI1/ORAI2/ORAI3 is linked to Calcium cation (relation type not given)
SLN group (SLN, MRLN, ALN, SMIM6) -| ATP2A
The complex of VDAC1/VDAC2/VDAC3 + PPIF + SLC25A4S is linked to Calcium cation (relation type not given)
TNNC1/TNNC2 is linked to Calcium cation (relation type not given)
CACNA1C group (CACNA1C, CACNA1D, CACNA1F, CACNA1S) is linked to Calcium cation (relation type not given)
CACNA1C group -> RYR1/RYR2/RYR3
RYR1/RYR2/RYR3 is linked to Calcium cation (relation type not given)
CACNA1A/CACNA1B/CACNA1E is linked to Calcium cation (relation type not given)
CACNA1G/CACNA1H/CACNA1I is linked to Calcium cation (relation type not given)
CHRNA7 group (CHRNA7, GRIN1, GRIN2A, GRIN2B, GRIN2C, GRIN2D, GRIN3A, GRIN3B, P2RX1, P2RX2, P2RX3, P2RX4, P2RX5, P2RX6, P2RX7) is linked to Calcium cation (relation type not given)
HRC --- TRDN
HRC --- ATP2A
PHKG/PHKA_B --- CALM
CALM -> MYLK; PDE1; ADCY1/ADCY3/ADCY8
CALM is linked to Calcium cation (relation type not given)
CALM --- NOS1/NOS2/NOS3
PPP3C/PPP3R --- CALM
PPP3C/PPP3R -> NFATC1 group (NFATC1, NFATC2, NFATC3, NFATC4); TFEB (dephosphorylation)
CAMK1/CAMK2/CAMK4 --- CALM
EGF group (EGF, TGFA, PDGFA, PDGFB, PDGFC_D, FGF1, FGF2, FGF, FGF19, FGF21, FGF23, VEGFA, VEGFB, VEGFC_D, NGFA, NGFB, HGF, MST1, GDNF) -> EGFR group (EGFR, ERBB2, ERBB3, ERBB4, PDGFRA, PDGFRB, FGFR1, FGFR2, FGFR3, FGFR4, FLT1, FLT4, KDR, NTRK1, NTRK2, NTRK3, MET, MST1R, RET)
EGFR group -> PLCG1/PLCG2
PLCG1/PLCG2 is linked to ITPR1/ITPR2/ITPR3 via D-myo-Inositol 1,4,5-trisphosphate
PLCG1/PLCG2 is linked to PRKCA/PRKCB/PRKCG via Diacylglycerol
F2R group (F2R, BDKRB1, BDKRB2, CHRM1, CHRM2, CHRM3, ADRA1A, ADRA1B, ADRA1D, HRH1, HTR2, AGTR1, GRPR, CCKAR, CCKBR, CXCR4, EDNRA, EDNRB, NTSR1, TACR1, TACR2, TACR3, AVPR1A, AVPR1B, OXTR, LHCGR, PTGER1, PTGER3, PTGFR, TBXA2R, PTAFR, TRHR, LTB4R2, CYSLTR1, CYSLTR2, GRM1, GRM5) -> GNAQ group (GNAQ, GNA11, GNA14, GNA15)
GNAQ group -> PLCB
PLCB is linked to ITPR1/ITPR2/ITPR3 via D-myo-Inositol 1,4,5-trisphosphate
PLCB is linked to PRKCA/PRKCB/PRKCG via Diacylglycerol
TRAV/TRBV -> PLCG1/PLCG2
IGH -> PLCG1/PLCG2
PLCE is linked to ITPR1/ITPR2/ITPR3 via D-myo-Inositol 1,4,5-trisphosphate
PLCE is linked to PRKCA/PRKCB/PRKCG via Diacylglycerol
PLCE is linked to 3',5'-Cyclic AMP (relation type not given)
PLCZ is linked to ITPR1/ITPR2/ITPR3 via D-myo-Inositol 1,4,5-trisphosphate
PLCZ is linked to PRKCA/PRKCB/PRKCG via Diacylglycerol
CASQ1/CASQ2 --- the complex of TRDN + ASPH + RYR1/RYR2/RYR3
PTK2B is linked to Calcium cation (relation type not given)
CD38 is linked to RYR1/RYR2/RYR3 via Cyclic ADP-ribose
CD38 is linked to ATP and NADH (relation type not given)
CD38 is linked to TPCN1/TPCN2 via Nicotinic acid adenine dinucleotide phosphate
TPCN1/TPCN2 is linked to Calcium cation (relation type not given)
SPHK is linked to Sphingosine 1-phosphate (relation type not given)
1-Phosphatidyl-1D-myo-inositol 3,5-bisphosphate is linked to TPCN1/TPCN2 and MCOLN1/MCOLN2/MCOLN3 (relation type not given)
MCOLN1/MCOLN2/MCOLN3 is linked to Calcium cation (relation type not given)
ITPK is linked to Calcium cation (relation type not given)

Orthologs on the map:
aspartate beta-hydroxylase (ASPH, K00476) [EC 1.14.11.16]: human ASPH
phosphorylase kinase gamma subunit (PHKG, K00871) [EC 2.7.11.19]: human PHKG1, PHKG2
myosin-light-chain kinase (MYLK, K00907) [EC 2.7.11.18]: human MYLK4, MYLK, MYLK2, MYLK3
1D-myo-inositol-triphosphate 3-kinase (ITPK, K00911) [EC 2.7.1.127]: human ITPKA, ITPKB, ITPKC
phosphatidylinositol phospholipase C, gamma-1 (PLCG1, K01116) [EC 3.1.4.11]: human PLCG1
ADP-ribosyl cyclase 1 (CD38, K01242) [EC 3.2.2.6, 2.4.99.20]: human BST1, CD38
calmodulin (CALM, K02183): human CALML6, CALML5, CALM1, CALM2, CALM3, CALML3, CALML4; budding yeast CMD1
nerve growth factor, beta (NGFB, K02582): human NGF
classical protein kinase C alpha type (PRKCA, K02677) [EC 2.7.11.13]: human PRKCA, PRKCB, PRKCG; budding yeast PKC1
neurotrophic tyrosine kinase receptor type 1 (NTRK1, TRKA, K03176) [EC 2.7.10.1]: human NTRK1
coagulation factor II (thrombin) receptor (F2R, PAR1, K03914): human F2R
bradykinin receptor B1 (BDKRB1, K03915): human BDKRB1
bradykinin receptor B2 (BDKRB2, K03916): human BDKRB2
muscarinic acetylcholine receptor M1 (CHRM1, K04129): human CHRM1
muscarinic acetylcholine receptor M2 (CHRM2, K04130): human CHRM2
muscarinic acetylcholine receptor M3 (CHRM3, K04131): human CHRM3
muscarinic acetylcholine receptor M5 (CHRM5, K04133): human CHRM5
adrenergic receptor alpha-1A (ADRA1A, K04135): human ADRA1A
adrenergic receptor alpha-1B (ADRA1B, K04136): human ADRA1B
adrenergic receptor alpha-1D (ADRA1D, K04137): human ADRA1D
adrenergic receptor beta-1 (ADRB1, K04141): human ADRB1
adrenergic receptor beta-2 (ADRB2, K04142): human ADRB2
adrenergic receptor beta-3 (ADRB3, K04143): human ADRB3
dopamine receptor D1 (DRD1, K04144): human DRD1
histamine receptor H1 (HRH1, K04149): human HRH1
histamine receptor H2 (HRH2, K04150): human HRH2
5-hydroxytryptamine receptor 2 (HTR2, K04157): human HTR2A, HTR2B, HTR2C
5-hydroxytryptamine receptor 4 (HTR4, K04160): human HTR4
5-hydroxytryptamine receptor 5 (HTR5, K04161): human HTR5A
5-hydroxytryptamine receptor 6 (HTR6, K04162): human HTR6
5-hydroxytryptamine receptor 7 (HTR7, K04163): human HTR7
angiotensin II receptor type 1 (AGTR1, K04166): human AGTR1
gastrin-releasing peptide receptor (GRPR, K04169): human GRPR
C-X-C chemokine receptor type 4 (CXCR4, CD184, K04189): human CXCR4
cholecystokinin A receptor (CCKAR, K04194): human CCKAR
cholecystokinin B receptor (CCKBR, K04195): human CCKBR
endothelin receptor type A (EDNRA, K04197): human EDNRA
endothelin receptor type B (EDNRB, K04198): human EDNRB
neurotensin receptor 1 (NTSR1, K04211): human NTSR1
tachykinin receptor 1 (TACR1, K04222): human TACR1
tachykinin receptor 2 (TACR2, K04223): human TACR2
tachykinin receptor 3 (TACR3, K04224): human TACR3
arginine vasopressin receptor 1A (AVPR1A, K04226): human AVPR1A
arginine vasopressin receptor 1B (AVPR1B, K04227): human AVPR1B
oxytocin receptor (OXTR, K04229): human OXTR
lutropin-choriogonadotropic hormone receptor (LHCGR, K04248): human LHCGR
prostaglandin E receptor 1 (PTGER1, K04258): human PTGER1
prostaglandin E receptor 3 (PTGER3, K04260): human PTGER3
prostaglandin F receptor (PTGFR, K04262): human PTGFR
thromboxane A2 receptor (TBXA2R, K04264): human TBXA2R
adenosine receptor A2a (ADORA2A, ADOR, K04266): human ADORA2A
adenosine receptor A2b (ADORA2B, K04267): human ADORA2B
platelet-activating factor receptor (PTAFR, K04279): human PTAFR
thyrotropin-releasing hormone receptor (TRHR, K04282): human TRHR
leukotriene B4 receptor 2 (LTB4R2, K04297): human LTB4R2
cysteinyl leukotriene receptor 1 (CYSLTR1, K04322): human CYSLTR1
cysteinyl leukotriene receptor 2 (CYSLTR2, K04323): human CYSLTR2
voltage-dependent calcium channel P/Q type alpha-1A (CACNA1A, CAV2.1, K04344): human CACNA1A
protein kinase A (PKA, K04345) [EC 2.7.11.11]: human PRKACA, PRKACB, PRKACG, PRKX; budding yeast TPK1, TPK3, TPK2
serine/threonine-protein phosphatase 2B catalytic subunit (PPP3C, CNA, K04348) [EC 3.1.3.16]: human PPP3CA, PPP3CB, PPP3CC; budding yeast CNA1, CMP2
epidermal growth factor (EGF, K04357): human EGF
fibroblast growth factor (FGF, K04358): human FGF1, FGF2, FGF3, FGF4, FGF5, FGF6, FGF7, FGF8, FGF9, FGF10, FGF11, FGF12, FGF13, FGF14, FGF20, FGF21, FGF22, FGF23, FGF18, FGF17, FGF16, FGF19
platelet-derived growth factor subunit A (PDGFA, K04359): human PDGFA, PDGFB
neurotrophic tyrosine kinase receptor type 2 (NTRK2, TRKB, K04360) [EC 2.7.10.1]: human NTRK2
epidermal growth factor receptor (EGFR, ERBB1, K04361) [EC 2.7.10.1]: human EGFR
fibroblast growth factor receptor 1 (FGFR1, CD331, K04362) [EC 2.7.10.1]: human FGFR1
platelet-derived growth factor receptor alpha (PDGFRA, CD140A, K04363) [EC 2.7.10.1]: human PDGFRA
nuclear factor of activated T-cells, cytoplasmic 1 (NFATC1, NFAT2, K04446): human NFAT5, NFATC1, NFATC2, NFATC3, NFATC4
calcium/calmodulin-dependent protein kinase (CaM kinase) II (CAMK2, K04515) [EC 2.7.11.17]: human CAMK2A, CAMK2B, CAMK2D, CAMK2G
metabotropic glutamate receptor 1 (GRM1, K04603): human GRM1
metabotropic glutamate receptor 5 (GRM5, K04604): human GRM5
guanine nucleotide-binding protein G(s) subunit alpha (GNAS, K04632): human GNAS
guanine nucleotide-binding protein G(olf) subunit alpha (GNAL, K04633): human GNAL
guanine nucleotide-binding protein G(q) subunit alpha (GNAQ, K04634): human GNAQ
guanine nucleotide-binding protein subunit alpha-11 (GNA11, K04635): human GNA11
guanine nucleotide-binding protein subunit alpha-14 (GNA14, K04636): human GNA14
guanine nucleotide-binding protein subunit alpha-15 (GNA15, K04637): human GNA15
sphingosine kinase (SPHK, K04718) [EC 2.7.1.91]: human SPHK2, SPHK1; budding yeast LCB5, LCB4
nicotinic acetylcholine receptor alpha-7 (CHRNA7, K04809): human CHRNA7, CHRFAM7A
voltage-dependent calcium channel N type alpha-1B (CACNA1B, CAV2.2, K04849): human CACNA1B
voltage-dependent calcium channel L type alpha-1C (CACNA1C, CAV1.2, K04850): human CACNA1C
voltage-dependent calcium channel L type alpha-1D (CACNA1D, CAV1.3, K04851): human CACNA1D
voltage-dependent calcium channel R type alpha-1E (CACNA1E, CAV2.3, K04852): human CACNA1E
voltage-dependent calcium channel L type alpha-1F (CACNA1F, CAV1.4, K04853): human CACNA1F
voltage-dependent calcium channel T type alpha-1G (CACNA1G, CAV3.1, K04854): human CACNA1G
voltage-dependent calcium channel T type alpha-1H (CACNA1H, CAV3.2, K04855): human CACNA1H
voltage-dependent calcium channel T type alpha-1I (CACNA1I, CAV3.3, K04856): human CACNA1I
voltage-dependent calcium channel L type alpha-1S (CACNA1S, CAV1.1, K04857): human CACNA1S
inositol 1,4,5-triphosphate receptor type 1 (ITPR1, K04958): human ITPR1
inositol 1,4,5-triphosphate receptor type 2 (ITPR2, K04959): human ITPR2
inositol 1,4,5-triphosphate receptor type 3 (ITPR3, K04960): human ITPR3
ryanodine receptor 1 (RYR1, K04961): human RYR1
ryanodine receptor 2 (RYR2, K04962): human RYR2
ryanodine receptor 3 (RYR3, K04963): human RYR3
mucolipin 1 (MCOLN1, TRPML1, K04992): human MCOLN1
mucolipin 2 (MCOLN2, TRPML2, K04993): human MCOLN2
mucolipin 3 (MCOLN3, TRPML3, K04994): human MCOLN3
receptor tyrosine-protein kinase erbB-2 (ERBB2, HER2, K05083) [EC 2.7.10.1]: human ERBB2
receptor tyrosine-protein kinase erbB-3 (ERBB3, HER3, K05084) [EC 2.7.10.1]: human ERBB3
receptor tyrosine-protein kinase erbB-4 (ERBB4, HER4, K05085) [EC 2.7.10.1]: human ERBB4
platelet-derived growth factor receptor beta (PDGFRB, CD140B, K05089) [EC 2.7.10.1]: human PDGFRB
fibroblast growth factor receptor 2 (FGFR2, CD332, K05093) [EC 2.7.10.1]: human FGFR2
fibroblast growth factor receptor 3 (FGFR3, CD333, K05094) [EC 2.7.10.1]: human FGFR3
fibroblast growth factor receptor 4 (FGFR4, CD334, K05095) [EC 2.7.10.1]: human FGFR4
FMS-like tyrosine kinase 1 (FLT1, VEGFR1, K05096) [EC 2.7.10.1]: human FLT1
FMS-like tyrosine kinase 4 (FLT4, VEGFR3, K05097) [EC 2.7.10.1]: human FLT4
kinase insert domain protein receptor (KDR, VEGFR2, K05098) [EC 2.7.10.1]: human KDR
proto-oncogene tyrosine-protein kinase Met (MET, HGFR, K05099) [EC 2.7.10.1]: human MET
macrophage-stimulating 1 receptor (MST1R, RON, K05100) [EC 2.7.10.1]: human MST1R
neurotrophic tyrosine kinase, receptor type 3 (NTRK3, TRKC, K05101) [EC 2.7.10.1]: human NTRK3
proto-oncogene tyrosine-protein kinase Ret (RET, K05126) [EC 2.7.10.1]: human RET
glutamate receptor ionotropic, NMDA 1 (GRIN1, K05208): human GRIN1
glutamate receptor ionotropic, NMDA 2A (GRIN2A, K05209): human GRIN2A
glutamate receptor ionotropic, NMDA 2B (GRIN2B, K05210): human GRIN2B
glutamate receptor ionotropic, NMDA 2C (GRIN2C, K05211): human GRIN2C
glutamate receptor ionotropic, NMDA 2D (GRIN2D, K05212): human GRIN2D
glutamate receptor ionotropic, NMDA 3A (GRIN3A, K05213): human GRIN3A
glutamate receptor ionotropic, NMDA 3B (GRIN3B, K05214): human GRIN3B
P2X purinoceptor 1 (P2RX1, K05215): human P2RX1
P2X purinoceptor 2 (P2RX2, K05216): human P2RX2
P2X purinoceptor 3 (P2RX3, K05217): human P2RX3
P2X purinoceptor 4 (P2RX4, K05218): human P2RX4
P2X purinoceptor 5 (P2RX5, K05219): human P2RX5
P2X purinoceptor 7 (P2RX7, K05220): human P2RX7
P2X purinoceptor 6 (P2RX6, P2RXL1, K05221): human P2RX6
vascular endothelial growth factor A (VEGFA, K05448): human VEGFA
vascular endothelial growth factor C/D (VEGFC_D, K05449): human VEGFD, VEGFC
platelet derived growth factor C/D (PDGFC_D, K05450): human PDGFC, PDGFD
nerve growth factor, alpha (NGFA, K05451)
glial cell derived neurotrophic factor (GDNF, K05452): human GDNF
hepatocyte growth factor (HGF, K05460): human HGF
dopamine receptor D5 (DRD5, K05840): human DRD5
solute carrier family 8 (sodium/calcium exchanger) (SLC8A, NCX, K05849): human SLC8A2, SLC8A1, SLC8A3
P-type Ca2+ transporter type 2B (ATP2B, K05850) [EC 7.2.2.10]: human ATP2B1, ATP2B2, ATP2B3, ATP2B4
phospholamban (PLN, K05852): human PLN
P-type Ca2+ transporter type 2A (ATP2A, K05853) [EC 7.2.2.10]: human ATP2A1, ATP2A2, ATP2A3
phosphatidylinositol phospholipase C, delta (PLCD, K05857) [EC 3.1.4.11]: human PLCD3, PLCD1, PLCD4; budding yeast PLC1
phosphatidylinositol phospholipase C, beta (PLCB, K05858) [EC 3.1.4.11]: human PLCB1, PLCB2, PLCB3, PLCB4
phosphatidylinositol phospholipase C, gamma-2 (PLCG2, K05859) [EC 3.1.4.11]: human PLCG2
phosphatidylinositol phospholipase C, epsilon (PLCE, K05860) [EC 3.1.4.11]: human PLCE1
phosphatidylinositol phospholipase C, zeta (PLCZ, K05861) [EC 3.1.4.11]: human PLCZ1
voltage-dependent anion channel protein 1 (VDAC1, K05862): human VDAC1
solute carrier family 25 (mitochondrial adenine nucleotide translocator), member 4/5/6/31 (SLC25A4S, ANT, K05863): human SLC25A4, SLC25A5, SLC25A6, SLC25A31; budding yeast PET9, AAC3, AAC1
troponin C, slow skeletal and cardiac muscles (TNNC1, K05865): human TNNC1
calcium/calmodulin-dependent protein kinase IV (CAMK4, K05869) [EC 2.7.11.17]: human CAMK4
focal adhesion kinase 2 (PTK2B, FAK2, K05871) [EC 2.7.10.2]: human PTK2B
serine/threonine-protein phosphatase 2B regulatory subunit (PPP3R, CNB, K06268): human CHP1, PPP3R1, PPP3R2, CHP2; budding yeast CNB1
immunoglobulin heavy chain (IGH, K06856): human IGH
phosphorylase kinase alpha/beta subunit (PHKA_B, K07190): human PHKA1, PHKA2, PHKB
adenylate cyclase 1 (ADCY1, K08041) [EC 4.6.1.1]: human ADCY1
adenylate cyclase 2 (ADCY2, K08042) [EC 4.6.1.1]: human ADCY2
adenylate cyclase 3 (ADCY3, K08043) [EC 4.6.1.1]: human ADCY3
adenylate cyclase 4 (ADCY4, K08044) [EC 4.6.1.1]: human ADCY4
adenylate cyclase 7 (ADCY7, K08047) [EC 4.6.1.1]: human ADCY7
adenylate cyclase 8 (ADCY8, K08048) [EC 4.6.1.1]: human ADCY8
adenylate cyclase 9 (ADCY9, K08049) [EC 4.6.1.1]: human ADCY9
transforming growth factor, alpha (TGFA, K08774): human TGFA
calcium/calmodulin-dependent protein kinase I (CAMK1, K08794) [EC 2.7.11.17]: human CAMK1D, CAMK1G, CAMK1; budding yeast CMK1, CMK2
peptidyl-prolyl isomerase F (cyclophilin D) (PPIF, K09565) [EC 5.2.1.8]: human PPIF
T cell receptor alpha chain V region (TRAV, K10784)
T-cell receptor beta chain V region (TRBV, K10785)
troponin C, skeletal muscle (TNNC2, K12042): human TNNC2
nitric-oxide synthase, brain (NOS1, K13240) [EC 1.14.13.39]: human NOS1
nitric-oxide synthase, inducible (NOS2, K13241) [EC 1.14.13.39]: human NOS2
nitric-oxide synthase, endothelial (NOS3, K13242) [EC 1.14.13.39]: human NOS3
calcium/calmodulin-dependent 3',5'-cyclic nucleotide phosphodiesterase (PDE1, K13755) [EC 3.1.4.17]: human PDE1A, PDE1C, PDE1B
two pore calcium channel protein 2 (TPCN2, K14077): human TPCN2
voltage-dependent anion channel protein 2 (VDAC2, K15040): human VDAC2; budding yeast POR2, POR1
voltage-dependent anion channel protein 3 (VDAC3, K15041): human VDAC3
transcription factor EB (TFEB, K15590): human TFEB
calcium release-activated calcium channel protein 1 (ORAI1, K16056): human ORAI1
calcium release-activated calcium channel protein 2 (ORAI2, K16057): human ORAI2
calcium release-activated calcium channel protein 3 (ORAI3, K16058): human ORAI3
stromal interaction molecule 1 (STIM1, K16059): human STIM2, STIM1
vascular endothelial growth factor B (VEGFB, K16858): human VEGFB
two pore calcium channel protein 1 (TPCN1, K16896): human TPCN1
nuclear factor of activated T-cells, cytoplasmic 2 (NFATC2, NFAT1, K17332): human NFATC2
nuclear factor of activated T-cells, cytoplasmic 3 (NFATC3, NFAT4, K17333): human NFATC3
nuclear factor of activated T-cells, cytoplasmic 4 (NFATC4, NFAT3, K17334): human NFATC4
platelet-derived growth factor subunit B (PDGFB, K17386): human PDGFB
stromal interaction molecule 2 (STIM2, K18196): human STIM2
fibroblast growth factor 1 (FGF1, K18496): human FGF1
fibroblast growth factor 2 (FGF2, K18497): human FGF2
classical protein kinase C beta type (PRKCB, K19662) [EC 2.7.11.13]: human PRKCB
classical protein kinase C gamma type (PRKCG, K19663) [EC 2.7.11.13]: human PRKCG
calcium uniporter protein, mitochondrial (MCU, K20858): human MCU
fibroblast growth factor 23 (FGF23, K22428): human FGF23
fibroblast growth factor 21 (FGF21, K22429): human FGF21
fibroblast growth factor 19 (FGF19, K22603): human FGF19
sarcolipin (SLN, K22642): human SLN
myoregulin (MRLN, K22643): human MRLN
hepatocyte growth factor-like protein (MST1, K23441): human MST1
calsequestrin 2 (CASQ2, K23445): human CASQ2
triadin (TRDN, K23449): human TRDN
sarcoplasmic reticulum histidine-rich calcium-binding protein (HRC, K23450): human HRC
calsequestrin 1 (CASQ1, K23468): human CASQ1
another-regulin (ALN, K26467): human ARLN
endoregulin (SMIM6, ELN, K26468): human ERLN

Compounds:
ATP (C00002)
NADH (C00004)
Calcium cation (C00076)
Diacylglycerol (C00165)
3',5'-Cyclic AMP (C00575)
D-myo-Inositol 1,4,5-trisphosphate (C01245)
Sodium cation (C01330)
Sphingosine 1-phosphate (C06124)
1-Phosphatidyl-1D-myo-inositol 3,5-bisphosphate (C11556)
Cyclic ADP-ribose (C13050)
Nicotinic acid adenine dinucleotide phosphate (C13051)

Network elements (human):
EGF-EGFR-PLCG-ERK signaling pathway (N00023)
EGF-EGFR-PLCG-CAMK signaling pathway (N00026)
PDGF-PDGFR-PLCG-CAMK signaling pathway (N00028)
EGF-EGFR-PLCG-calcineurin signaling pathway (N00147)
TGFA-EGFR-PLCG-PKC signaling pathway (N00227)
CXCR4-GNAQ-PLCB/G-calcineurin signaling pathway (N00401)
mAChR-Ca2+ -apoptotic pathway (N01000)
TCR-PLCG-ITPR signaling pathway (N01106)
Cytosolic Ca2+ removal, PMCA (N01429)
Ca2+ entry, Voltage-gated Ca2+ channel (N01637)
Skeletal-type VGCC-RYR signaling (N01638)
Cardiac-type VGCC-RYR signaling (N01639)
GPCR-PLCB-ITPR signaling pathway (N01640)
RTK-PLCG-ITPR signaling pathway (N01641)
Ca2+ entry, Ligand-gated Ca2+ channel (N01642)
Ca2+ entry, Store-operated Ca2+ channel (N01643)
Lysosomal Ca2+ release (N01644)
Cytosolic Ca2+ removal, SERCA (N01645)
Regulation of SERCA (N01646)
Ca2+/CAM-CN signaling pathway (N01647)
Ca2+/CAM-CAMK signaling pathway (N01648)
Ca2+-PLCD-ITPR signaling pathway (N01655)
Ca2+/TRPC3 signaling pathway (N01741)

Related pathways:
MAPK signaling pathway (map04010)
Phosphatidylinositol signaling system (map04070)
Apoptosis (map04210)
Long-term potentiation (map04720)
Long-term depression (map04730)

Cross-references:
GO: 0019722

References:
Berridge MJ et al. Calcium signalling: dynamics, homeostasis and remodelling. Nat Rev Mol Cell Biol 4:517-29 (2003) doi:10.1038/nrm1155
Berridge MJ et al. The versatility and universality of calcium signalling. Nat Rev Mol Cell Biol 1:11-21 (2000) doi:10.1038/35036035
Wang MC et al. L-type voltage-gated calcium channels: understanding function through structure. FEBS Lett 564:245-50 (2004) doi:10.1016/S0014-5793(04)00253-4
Ferrier GR and Howlett SE. Cardiac excitation-contraction coupling: role of membrane potential in regulation of contraction. Am J Physiol Heart Circ Physiol 280:H1928-44 (2001) doi:10.1152/ajpheart.2001.280.5.H1928
Keef KD et al. Regulation of cardiac and smooth muscle Ca(2+) channels (Ca(V)1.2a,b) by protein kinases. Am J Physiol Cell Physiol 281:C1743-56 (2001) doi:10.1152/ajpcell.2001.281.6.C1743
Hell JW et al. Differential phosphorylation of two size forms of the N-type calcium channel alpha 1 subunit which have different COOH termini. J Biol Chem 269:7390-6 (1994) PMID:8125957
Yunker AM. Modulation and pharmacology of low voltage-activated ("T-Type") calcium channels. J Bioenerg Biomembr 35:577-98 (2003) doi:10.1023/B:JOBB.0000008025.65675.37
Yakel JL. Calcineurin regulation of synaptic function: from ion channels to transmitter release and gene transcription. Trends Pharmacol Sci 18:124-34 (1997) PMID:9149541
Fukunaga K and Miyamoto E. A working model of CaM kinase II activity in hippocampal long-term potentiation and memory. Neurosci Res 38:3-17 (2000) doi:10.1016/S0168-0102(00)00139-5
Della Rocca GJ et al. Ras-dependent mitogen-activated protein kinase activation by G protein-coupled receptors. Convergence of Gi- and Gq-mediated pathways on calcium/calmodulin, Pyk2, and Src kinase. J Biol Chem 272:19125-32 (1997) PMID:9235901
Furuichi T and Mikoshiba K. Inositol 1, 4, 5-trisphosphate receptor-mediated Ca2+ signaling in the brain. J Neurochem 64:953-60 (1995) PMID:7861177
Bruce JI et al. Crosstalk between cAMP and Ca2+ signaling in non-excitable cells. Cell Calcium 34:431-44 (2003) doi:10.1016/S0143-4160(03)00150-7
Lee HC et al. Structures and activities of cyclic ADP-ribose, NAADP and their metabolic enzymes. Mol Cell Biochem 193:89-98 (1999) doi:10.1007/978-1-4419-8740-2_13
Crompton M. Mitochondrial intermembrane junctional complexes and their role in cell death. J Physiol 529 Pt 1:11-21 (2000) doi:10.1111/j.1469-7793.2000.00011.x
Grewal SS et al. Extracellular-signal-regulated kinase signalling in neurons. Curr Opin Neurobiol 9:544-53 (1999) doi:10.1016/S0959-4388(99)00010-0
Trushin SA et al. Protein kinase Calpha (PKCalpha) acts upstream of PKCtheta to activate IkappaB kinase and NF-kappaB in T lymphocytes. Mol Cell Biol 23:7068-81 (2003) doi:10.1128/MCB.23.19.7068-7081.2003
Hutchins JR et al. Regulation of Cdc2/cyclin B activation in Xenopus egg extracts via inhibitory phosphorylation of Cdc25C phosphatase by Ca(2+)/calmodulin-dependent protein [corrected] kinase II. Mol Biol Cell 14:4003-14 (2003) doi:10.1091/mbc.E03-02-0061
Tornquist K. Sphingosine 1-phosphate, sphingosine kinase and autocrine calcium signalling in thyroid cells. Acta Physiol (Oxf) 204:151-7 (2012) doi:10.1111/j.1748-1716.2011.02265.x
Feske S. Immunodeficiency due to defects in store-operated calcium entry. Ann N Y Acad Sci 1238:74-90 (2011) doi:10.1111/j.1749-6632.2011.06240.x
Giachini FR et al. STIM1/Orai1-mediated store-operated Ca2+ entry: the tip of the iceberg. Braz J Med Biol Res 44:1080-7 (2011) doi:10.1590/S0100-879X2011007500133
Baba Y and Kurosaki T. [Regulation of store-operated calcium entry by STIM1]. Seikagaku 80:1123-8 (2008)
Galione A et al. The acid test: the discovery of two-pore channels (TPCs) as NAADP-gated endolysosomal Ca(2+) release channels. Pflugers Arch 458:869-76 (2009) doi:10.1007/s00424-009-0682-y
Beard NA et al. Ca(2+) signaling in striated muscle: the elusive roles of triadin, junctin, and calsequestrin. Eur Biophys J 39:27-36 (2009) doi:10.1007/s00249-009-0449-6
Marty I. Triadin regulation of the ryanodine receptor complex. J Physiol 593:3261-6 (2015) doi:10.1113/jphysiol.2014.281147
Arvanitis DA et al. Histidine-rich calcium binding protein: the new regulator of sarcoplasmic reticulum calcium cycling. J Mol Cell Cardiol 50:43-9 (2011) doi:10.1016/j.yjmcc.2010.08.021
PubMed ids linked to this entry: 10331643, 10508738, 10997573, 11080247, 11299192, 11413485, 11698232, 12838335, 12972622, 14517314, 14572802, 15000521, 15111104, 19172794, 19434403, 19475418, 20807542, 21338471, 22002090, 22129055, 26228554, 7861177, 8125957, 9149541, 9235901
